A KEGG ortholog group

Name of this ortholog: thioredoxin-related transmembrane protein 1/4
KEGG ortholog K26746
Symbol: TMX1_4

## Genes in model organisms
Homo sapiens (human): TMX4, TMX1
Mus musculus (house mouse): Tmx4, Tmx1
Drosophila melanogaster (fruit fly): CG5554
Caenorhabditis elegans (nematode): dpy-11
Rattus norvegicus (rat): Tmx4, Tmx1
